Possible Homo sapiens genes, matched automatically to the figure's text: TBK1, IRF3, BAX, RACK1, HDAC6

Caption: Inactive IRF-3 remains in a closed conformation in the cytoplasm. Microbial infection-induced signaling pathways activate IRF-3 by phosphorylation of its specific Ser/Thr residues by TBK1, causing conformational changes, dimerization and nuclear translocation of IRF-3. In the nucleus, IRF-3 binds to ISRE of target genes, recruits the essential co-activators and induces gene transcription. Phosphorylated nuclear IRF-3 is exported to the cytoplasm and is recruited to a Ser/Thr phosphatase, PP2A by the adaptor protein, RACK1. PP2A dephosphorylates IRF-3 and terminates its transcriptional activity; dephosphorylation of IRF-3 also prevents it from being degraded by the proteasomal machinery. In another pathway, IRF-3 is activated by phosphorylation of different Ser residues by TBK1, interacts with BAX, translocates to mitochondria and triggers cellular apoptosis.
Paper: Meet the terminator: the phosphatase PP2A puts brakes on IRF-3 activation. Saurabh Chattopadhyay, et al. Mol Cell. 2014 Apr 24;54(2):210-211. PMC4053166, F1
Pathway figure: Meet the terminator: the phosphatase PP2A puts brakes on IRF-3 activation
